Regulator: BMPR1A/1B/2
Type: complex
Organism: Homo sapiens
Identifier: SIGNOR-C29
Members: BMPR1B, BMPR1A, BMPR2

Targets:
1. BMPR1A/1B/2 (complex) up-regulates BMPR1A/1B/2 (complex) by phosphorylation. PMID 18756288
2. BMPR1A/1B/2 (complex) up-regulates the activity of SMAD1 by phosphorylation at Ser465, Ser463. PMID 9136927
3. BMPR1A/1B/2 (complex) up-regulates SMAD1 by phosphorylation at Ser463, Ser465. PMID 9136927